# BERNARD-SOULIER SYNDROME, TYPE A1
Organism: Homo sapiens
Source: DisGeNet, disease

Members (3):
- GP1BA, GP1BB, GP9